Organism: Butyrivibrio fibrisolvens

Sub-pathway: AMP from adenine
Step 1 of 1: Adenine phosphoribosyltransferase, gene apt, UniProt O31060, EC 2.4.2.7
  AMP + diphosphate = 5-phospho-alpha-D-ribose 1-diphosphate + adenine [RHEA:16609]
  Location: Cytoplasm
  Function: Catalyzes a salvage reaction resulting in the formation of AMP, that is energically less costly than de novo synthesis.
  Evidence for the pathway: by sequence model

Pathway: AMP biosynthesis via salvage pathway (purine metabolism) in Butyrivibrio fibrisolvens.
